Vac14, Vac14 homolog (S. cerevisiae) (Rattus norvegicus)

Lipid-related gene in the LIPID MAPS Proteome Database (LMP013291). Gene ID 307842. UniProt Q80W92.

Alternate names: protein VAC14 homolog; vacuole 14 protein;
Map Location: 19q12
Summary: a putative cytoskeletal interacting protein; mutation of gene may be associated with lethal communicating hydrocephalus with perinatal onset [RGD, Feb 2006]
Function: The PI(3,5)P2 regulatory complex regulates both the synthesis and turnover of phosphatidylinositol 3,5-bisphosphate (PtdIns(3,5)P2). Acts as a positive activator of PIKfyve kinase activity. Also required to maintain normal levels of phosphatidylinositol 3-phosphate (PtdIns(3)P) and phosphatidylinositol 5-phosphate (PtdIns(5)P). Plays a role in the biogenesis of endosome carrier vesicles (ECV) / multivesicular bodies (MVB) transport intermediates from early endosomes (By similarity)
Similarity: Belongs to the VAC14 family
Similarity: Contains 6 HEAT repeats
Subcellular Location: Endosome membrane . Microsome membrane . Note=Mainly associated with membranes of the late endocytic pathway
Subunit: Forms homooligomers. Component of the PI(3,5)P2 regulatory complex/PAS complex, at least composed of PIKFYVE, FIG4 and VAC14. VAC14 nucleates the assembly of the complex and serves as a scaffold (By similarity). Interacts with NOS1. {ECO:0000250, ECO:0000269 PubMed:17161399}.
Tissue Specificity: Expressed in brain, lung, kidney and testis with highest levels in brain and testis
KEGG pathways: HTLV-I infection; Viral carcinogenesis
Reactome pathways: Metabolism; Metabolism of lipids and lipoproteins; Phospholipid metabolism; PI Metabolism; Synthesis of PIPs at the early endosome membrane; Synthesis of PIPs at the Golgi membrane; Synthesis of PIPs at the late endosome membrane
GO process: regulation of lipid kinase activity (IEA)
GO component: endoplasmic reticulum (IEA); endosome membrane (IEA); PAS complex (IEA)
Domains: Armadillo-like helical; Armadillo-type fold; Vacuolar protein 14 C-terminal Fig4-binding domain; Vacuole morphology and inheritance protein 14